Lactose + H2O <=> alpha-D-Glucose + D-Galactose
KEGG reaction R06098

[Equation]
Lactose + H2O <=> alpha-D-Glucose + D-Galactose

[Compounds]
- H2O (C00001, H2O)
- D-Galactose (C00124, C6H12O6)
- alpha-D-Glucose (C00267, C6H12O6)

[Enzymes]
- lactase (EC 3.2.1.108)
- beta-galactosidase (EC 3.2.1.23)

[Comment]
- Same as: R01678
